Organism: Nitrosomonas europaea (strain ATCC 19718 / CIP 103999 / KCTC 2705 / NBRC 14298)

Sub-pathway: L-glutamate 5-semialdehyde from L-glutamate
Step 1 of 2: Glutamate 5-kinase, gene proB (NE1290), UniProt Q820M4, EC 2.7.2.11
  L-glutamate + ATP = L-glutamyl 5-phosphate + ADP [RHEA:14877]
  Location: Cytoplasm
  Evidence for the pathway: by sequence model
Step 2 of 2: Gamma-glutamyl phosphate reductase, gene proA (NE2158), UniProt Q820I7, EC 1.2.1.41
  L-glutamate 5-semialdehyde + phosphate + NADP(+) = L-glutamyl 5-phosphate + NADPH + H(+) [RHEA:19541]
  Location: Cytoplasm
  Function: Catalyzes the NADPH-dependent reduction of L-glutamate 5-phosphate into L-glutamate 5-semialdehyde and phosphate. The product spontaneously undergoes cyclization to form 1-pyrroline-5-carboxylate.
  Evidence for the pathway: by sequence model

Pathway: L-proline biosynthesis (amino-acid biosynthesis) in Nitrosomonas europaea (strain ATCC 19718 / CIP 103999 / KCTC 2705 / NBRC 14298).
